Pathway figure: Fanconi anemia and dyskeratosis congenita/telomere biology disorders: Two inherited bone marrow failure syndromes with genomic instability
Paper: Fanconi anemia and dyskeratosis congenita/telomere biology disorders: Two inherited bone marrow failure syndromes with genomic instability. Moisés Ó. Fiesco-Roa, et al. Front Oncol. 2022;12:949435. PMC9453478, F1
Candidate Homo sapiens genes, from OCR of the figure and alias matching: FANCM, FANCD2, FAAP24, FANCI, SLX4, REV1, EXO1, RPA1, PALB2, RAD51C
Candidate Mus musculus genes, from OCR of the figure and alias matching: Fancm, fa, Fancd2, Faap24, Fanci, Slx4, Rev1, Exo1, Rpa1, Rad51, Rad50, Palb2, Brca1, Rad51c

Caption: The Fanconi anemia pathway detects and repairs DNA interstrand cross-links. (A) An ICL covalently holds together the two complementary DNA strands. ICLs arrest the progression of the replication fork and are recognized by FANCM and its associated proteins. (B) The FANCM anchor complex recruits the FA core complex to the ICL site. The FA core complex in turn ubiquitylates the FANCD2-I complex. (C) Ubiquitylated FANCD2-I complex forms a filamentous array that clamps the stalled DNA replication fork and protects it from nucleolytic degradation. The FANCP/SLX4 is a DNA endonucleases toolbox that will unhook the ICL site by cleaving the surrounding DNA. (D) After ICLs unhooking two DNA repair intermediates appear, a DSB that will be repaired by the downstream FA/BRCA proteins using HR and a DNA adduct that will be processed with the help of TLS DNA polymerases. (E) The DSB will initially undergo a short resection mediated by exonuclease activity of the MRN complex. (F) Extensive DSB resection will be performed by the EXO1 endonuclease, and the produced DNA overhang will be covered and protected by RPA1 protein subunits. (G) The HR mechanism will start with the exchange of RPA1 by subunits of the recombinase RAD51. This exchange will be assisted by homologous recombination mediators including FANC/PALB2, FANCD1/BRCA2, and FANCS/BRCA1. (H) RAD51-coated DNA overhangs will function as recombinase filaments that will search for sequence homology. (I) Strand invasion will be followed by sequence detection, copy and synthesis of the sequence of interest, Holliday junctions resolution, and ligation of the phosphate DNA backbone. DSBs, double-strand breaks; FA, Fanconi anemia; HR, homologous recombination; ICLs, interstrand cross-links; TLS, translesion synthesis.
